Griseusin biosynthetic gene cluster (DoBISCUIT)

Organism: Streptomyces griseus; strain K-63

Genes, in cluster order
- Griseu_00010 (X77865 190-1458, +): polyketide synthase beta-ketoacyl synthase subunit. type II PKS; 1.1 PKS
- Griseu_00020 (X77865 1455-2693, +): polyketide synthase chain length factor subunit. type II PKS; 1.1 PKS
  note: ORF2
  domain order (lower case is inactive): CLF
  PMID 8169211: Cloning, sequencing, and analysis of the griseusin polyketide synthase gene cluster from Streptomyces griseus. (J Bacteriol. , 1994) Curator's comment: griseusin polyketide synthase gene clusterの報告。 ORF2 for a chain length-determining factor act PKS genesに対応しているORF1-ORF4までの5ORFsを2回組み換えしてermEにすると、griseusinA, Bを産生しない。 CLFとしているのは配列解析から。 ORF1(KS), ORF2(CLF)で系統樹作成あり。 Related Reference ACC Q54174 NITE Urd_00130 PmId PMID 7592377: Cloning and characterization of a polyketide synthase gene from Streptomyces fradiae Tu2717, which carries the genes for biosynthesis of the angucycline antibiotic urdamycin A and a gene probably involved in its oxygenation. (J Bacteriol. , 1995) Curator's comment: Blast 8th, id62%, 1e-135 Streptomyces fradiae_urdB Putative chain length determinant urdEFABCDを含むcosmid purd8をS.lividans TK24へ導入すると、urdamycin抵抗性を獲得。 urdamycin産生株S.fradiae Tu2717染色体から、urdE-C末+urdFABを含むfragment g領域を削除するとurdamycin産生不可。 AA配列解析で、UrdBは芳香族PKS gene clustersのCLFに似ている。 UrdAとUrdBはid36%で似ているが、UrdBはactive site cysteineを持っていない。 TcmK ketoacyl synthase or TcmL chain length factorのどちらかを障害してtetracenomycin C非産生にしたStreptomyces glaucescensのmutantで、urdFABを異種性発現したらどちらのmutantも相補され、tetracenomycin Cを産生できた。
- Griseu_00030 (X77865 2809-3078, +): polyketide synthase acyl carrier protein subunit. type II PKS; 1.1 PKS
  note: ORF3
  domain order (lower case is inactive): ACP
  PMID 8169211: Cloning, sequencing, and analysis of the griseusin polyketide synthase gene cluster from Streptomyces griseus. (J Bacteriol. , 1994) PMID 9108302: Post-translational modification of heterologously expressed Streptomyces type II polyketide synthase acyl carrier proteins. (FEBS Lett. , 1997) PMID 9738947: Acylation of Streptomyces type II polyketide synthase acyl carrier proteins. (FEBS Lett. , 1998) Curator's comment: [PMID:8169211](1994) griseusin polyketide synthase gene clusterの報告。 ORF3 for an acyl carrier protein act PKS genesに対応しているORF1-ORF4までの5ORFsを2回組み換えしてermEにすると、griseusinA, Bを産生しない。 ACPとしているのは配列解析から。 -- [PMID:9108302](1997) E.coliにおけるactinorhodin (act), oxytetracycline (otc) and griseusin (gris) apo-ACPsのholo型形成に関する調査。 -- [PMID:9738947](1998) 上記論文の続報。 holo-ACPsによるacylationの調査。 Related Reference ACC Q56165 NITE Jado_00100 PmId PMID 7881555: Cloning and characterization of polyketide synthase genes for jadomycin B biosynthesis in Streptomyces venezuelae ISP5230. (Microbiology. , 1994) PMID 9224566: Iterative type II polyketide synthases, cyclases and ketoreductases exhibit context-dependent behavior in the biosynthesis of linear and angular decapolyketides. (Chem Biol. , 1997) Curator's comment: Blast 5th, id75%, 1e-29 Streptomyces venezuelae_acp Acyl carrier protein acp=ORF3=JadC -- [PMID:7881555](1994) ORF3は配列解析からtype II PKSのACPであると提唱されている。 ORF2-ORF4領域を含んだplasmidの染色体DNAへの組み込みは、jadomycin B産生を激しく抑制したが、成長や胞子色素沈着には影響なし。 -- [PMID: 9224566](1997) minimal PKS +
- Griseu_00040 (X77865 3201-3986, +): putative polyketide C-9 ketoreductase. 3.3 modification reduction
  note: ORF5
  PMID 8169211: Cloning, sequencing, and analysis of the griseusin polyketide synthase gene cluster from Streptomyces griseus. (J Bacteriol. , 1994) Curator's comment: griseusin polyketide synthase gene clusterの報告。 ORF5 for a ketoreductase KRとしているのは配列解析(actIII領域との相同性)から。 act PKS genesに対応しているORF1-ORF4までの5ORFsを2回組み換えしてermEにすると、griseusinA, Bを産生しない。 Related Reference ACC Q56166 NITE Jado_00110 PmId PMID 7881555: Cloning and characterization of polyketide synthase genes for jadomycin B biosynthesis in Streptomyces venezuelae ISP5230. (Microbiology. , 1994) PMID 9224566: Iterative type II polyketide synthases, cyclases and ketoreductases exhibit context-dependent behavior in the biosynthesis of linear and angular decapolyketides. (Chem Biol. , 1997) Curator's comment: Blast 8th, id86%, 1e-126 Streptomyces venezuelae Ketoreductase [DoBISCUIT]C-9 ketoreductase_JadE(ORF5) -- [PMID:7881555](1994) ORF5は配列解析からketoreductaseであると提唱されている。 ORF2-ORF4領域(ORF5も含まれる)を含んだplasmidの染色体DNAへの組み込みは、jadomycin B産生を激しく抑制したが、成長や胞子色素沈着には影響なし。 -- [PMID: 9224566](1997) minimal PKS + KR + CYCをjadomycin, daunorubicin, tetracenomycinのgenesで構成し、そのplasmid発現株での産物を解析。 JadEはdecaketideだけでなく、octaketideも還元できる。 DpsE KRはdecaketidesを還元できるが、octaketidesを還元できない。 JadD, DpsFの両cyclasesはC-9で還元されたdecaketidesの位置特異的なfirst-ring cyclase/dehydrasesである。
- Griseu_00050 (X77865 4051-5010, +): cyclase/dehydratase. 1st ring; 3.4 other modification

PKS Type: TypeII
Sugar Unit: none
Classification: Benzoisochromanequinone (BIQ)
Activity: Antibacterial
Composition: A: C22H20O10, Griseusin

References
Cloning, sequencing, and analysis of the griseusin polyketide synthase gene cluster from Streptomyces griseus. Yu TW, Bibb MJ, Revill WP, Hopwood DA. J Bacteriol. 176 (1994) 2627-34, PMID 8169211
Post-translational modification of heterologously expressed Streptomyces type II polyketide synthase acyl carrier proteins. Cox RJ, Hitchman TS, Byrom KJ, Findlow IS, Tanner JA, Crosby J, Simpson TJ. FEBS Lett. 405 (1997) 267-72, PMID 9108302
Domain analysis of the molecular recognition features of aromatic polyketide synthase subunits. Zawada RJ, Khosla C. J Biol Chem. 272 (1997) 16184-8, PMID 9195917
Acylation of Streptomyces type II polyketide synthase acyl carrier proteins. Crosby J, Byrom KJ, Hitchman TS, Cox RJ, Crump MP, Findlow IS, Bibb MJ, Simpson TJ. FEBS Lett. 433 (1998) 132-8, PMID 9738947
Heterologous expression, purification, reconstitution and kinetic analysis of an extended type II polyketide synthase. Zawada RJ, Khosla C. Chem Biol. 6 (1999) 607-15, PMID 10467128